SERPINE1: innate immunity interactions
Curated in InnateDB. Organism: Homo sapiens.

SMAD3 physically associates with SERPINE1 promoter (physical association; SERPINE1 DNA). chromatin immunoprecipitation assay, epithelial cell of lung, lung adenocarcinoma cell line, PMID 21625455